Tyrosine, Tryptophan, and Phenylalanine Metabolism in an organism that the file does not name
Subsystem of OptFlux repository model Nmb_iTM560, a genome-scale metabolic model of an organism that the file does not name. It holds 19 reactions and 19 genes.
The model file names no subsystems; reactions are grouped by the subsystem or pathway that their identifiers have in BiGG, VMH, KEGG or MetaCyc, so a group may be only a fragment of its pathway.

reaction | equation | compartment | EC | gene rule | PMID
3-deoxy-D-arabino-heptulosonate 7-phosphate synthetase | D-Erythrose 4-phosphate + H2O + Phosphoenolpyruvate → 2-Dehydro-3-deoxy-D-arabino-heptonate 7-phosphate + Phosphate | cytosol | 2.5.1.54 | NMB0307 | -
3-dehydroquinate synthase | 2-Dehydro-3-deoxy-D-arabino-heptonate 7-phosphate + 1e-07 NAD+ + 1e-07 Co2+ → 3-Dehydroquinate + Phosphate | cytosol | 4.2.3.4 | NMB1814 | -
3-dehydroquinate dehydratase, irreversible | 3-Dehydroquinate → 3-Dehydroshikimate + H2O | cytosol | 4.2.1.10 | NMB1446 | -
Shikimate dehydrogenase | 3-Dehydroshikimate + H+ + NADPH ⇌ NADP+ + Shikimate | cytosol | 1.1.1.25, 1.1.1.282 | NMB0358 | -
Shikimate kinase | ATP C10H12N5O13P3 + Shikimate → ADP C10H12N5O10P2 + H+ + Shikimate 5-phosphate | cytosol | 2.7.1.71 | NMB1813 | -
3-phosphoshikimate 1-carboxyvinyltransferase | Phosphoenolpyruvate + Shikimate 5-phosphate ⇌ 5-O-(1-Carboxyvinyl)-3-phosphoshikimate + Phosphate | cytosol | 2.5.1.19 | NMB1432 | -
Chorismate synthase | 5-O-(1-Carboxyvinyl)-3-phosphoshikimate + 1e-07 FAD → Chorismate + Phosphate | cytosol | 4.2.3.5 | NMB1680 | -
Anthranilate synthase | Chorismate + L-Glutamine → Anthranilate + L-Glutamate + H+ + Pyruvate | cytosol | 4.1.3.27 | NMB1021 | -
Anthranilate phosphoribosyltransferase | Anthranilate + 5-Phospho-alpha-D-ribose 1-diphosphate → Diphosphate + N-(5-Phospho-D-ribosyl)anthranilate | cytosol | 2.4.2.18 | NMB0967 | -
Phosphoribosylanthranilate isomerase (irreversible) | N-(5-Phospho-D-ribosyl)anthranilate → 1-(2-Carboxyphenylamino)-1-deoxy-D-ribulose 5-phosphate | cytosol | 5.3.1.24 | NMB0688 | -
Indole-3-glycerol-phosphate synthase | 1-(2-Carboxyphenylamino)-1-deoxy-D-ribulose 5-phosphate + H+ → C'-(3-Indolyl)-glycerol 3-phosphate + CO2 + H2O | cytosol | 4.1.1.48 | NMB0275 | -
Tryptophan synthase (indoleglycerol phosphate) | C'-(3-Indolyl)-glycerol 3-phosphate + L-Serine ⇌ Glyceraldehyde 3-phosphate + H2O + L-Tryptophan | cytosol | 4.2.1.20 | NMB0678 and NMB0699 | -
Tryptophan synthase (indoleglycerol phosphate) | C'-(3-Indolyl)-glycerol 3-phosphate ⇌ Glyceraldehyde 3-phosphate + Indole | cytosol | 4.1.2.8, 4.2.1.20 | NMB0678 | -
Tryptophan synthase (indole) | Indole + L-Serine → H2O + L-Tryptophan | cytosol | 4.2.1.122, 4.2.1.20 | NMB0699 | -
Phenylalanine transaminase | 2-Oxoglutarate + L-Phenylalanine ⇌ L-Glutamate + Phenylpyruvate | cytosol | 2.6.1.1, 2.6.1.5, 2.6.1.57 | NMB0540 or NMB1678 or NMB1582 | -
Tyrosine transaminase | 2-Oxoglutarate + L-Tyrosine ⇌ 3-(4-Hydroxyphenyl)pyruvate + L-Glutamate | cytosol | 2.6.1.1, 2.6.1.5, 2.6.1.57 | NMB0540 or NMB1678 or NMB1582 | -
Chorismate mutase | Chorismate → Prephenate | cytosol | 5.4.99.5 | NMB0446 or NMB1692 | -
Prephenate dehydrogenase | NAD+ + Prephenate → 3-(4-Hydroxyphenyl)pyruvate + CO2 + NADH | cytosol | 1.3.1.12 | NMB0440 | -
Prephenate dehydratase | H+ + Prephenate → CO2 + H2O + Phenylpyruvate | cytosol | 4.2.1.51, 4.2.1.91 | NMB0446 | -